Curated chemical-gene interactions, Comparative Toxicogenomics Database
Organism: Rattus norvegicus

Effects on cell and tissue processes:
- [Acrylamide affects carboxylic acid metabolic process] which results in increased abundance of the compound, in Serum (PMID 29658313)

Compound: dodecanedioic acid (MeSH C036836)
